Pathway: adenosylcobalamin biosynthesis
Organism: Yersinia pseudotuberculosis serotype O:1b (strain IP 31758)

Class: Cofactor biosynthesis

Sub-pathway: precorrin-2 from uroporphyrinogen III
Step 1 of 1: Siroheme synthase 1, gene cysG1 (YpsIP31758_3305), UniProt A7FLY4, EC 2.1.1.107, 1.3.1.76, 4.99.1.4
  uroporphyrinogen III + 2 S-adenosyl-L-methionine = precorrin-2 + 2 S-adenosyl-L-homocysteine + H(+) [RHEA:32459]
  precorrin-2 + NAD(+) = sirohydrochlorin + NADH + 2 H(+) [RHEA:15613]
  siroheme + 2 H(+) = sirohydrochlorin + Fe(2+) [RHEA:24360]
  Evidence for the pathway: by sequence model
Step 1 of 1: Siroheme synthase 2, gene cysG2 (YpsIP31758_3959), UniProt A7FNS9, EC 2.1.1.107, 1.3.1.76, 4.99.1.4
  uroporphyrinogen III + 2 S-adenosyl-L-methionine = precorrin-2 + 2 S-adenosyl-L-homocysteine + H(+) [RHEA:32459]
  precorrin-2 + NAD(+) = sirohydrochlorin + NADH + 2 H(+) [RHEA:15613]
  siroheme + 2 H(+) = sirohydrochlorin + Fe(2+) [RHEA:24360]
  Evidence for the pathway: by sequence model

Sub-pathway: sirohydrochlorin from precorrin-2
Step 1 of 1: Siroheme synthase 1, gene cysG1 (YpsIP31758_3305), UniProt A7FLY4, EC 2.1.1.107, 1.3.1.76, 4.99.1.4
  uroporphyrinogen III + 2 S-adenosyl-L-methionine = precorrin-2 + 2 S-adenosyl-L-homocysteine + H(+) [RHEA:32459]
  precorrin-2 + NAD(+) = sirohydrochlorin + NADH + 2 H(+) [RHEA:15613]
  siroheme + 2 H(+) = sirohydrochlorin + Fe(2+) [RHEA:24360]
  Function: Multifunctional enzyme that catalyzes the SAM-dependent methylations of uroporphyrinogen III at position C-2 and C-7 to form precorrin-2 via precorrin-1. Then it catalyzes the NAD-dependent ring dehydrogenation of precorrin-2 to yield sirohydrochlorin. Finally, it catalyzes the ferrochelation of sirohydrochlorin to yield siroheme.
  Evidence for the pathway: by sequence model
Step 1 of 1: Siroheme synthase 2, gene cysG2 (YpsIP31758_3959), UniProt A7FNS9, EC 2.1.1.107, 1.3.1.76, 4.99.1.4
  uroporphyrinogen III + 2 S-adenosyl-L-methionine = precorrin-2 + 2 S-adenosyl-L-homocysteine + H(+) [RHEA:32459]
  precorrin-2 + NAD(+) = sirohydrochlorin + NADH + 2 H(+) [RHEA:15613]
  siroheme + 2 H(+) = sirohydrochlorin + Fe(2+) [RHEA:24360]
  Function: Multifunctional enzyme that catalyzes the SAM-dependent methylations of uroporphyrinogen III at position C-2 and C-7 to form precorrin-2 via precorrin-1. Then it catalyzes the NAD-dependent ring dehydrogenation of precorrin-2 to yield sirohydrochlorin. Finally, it catalyzes the ferrochelation of sirohydrochlorin to yield siroheme.
  Evidence for the pathway: by sequence model
